Organism: Homo sapiens

Ligands in cell-cell communication lists:
Cyclic GMP: listed by MetaLinksDB; metabolite activation; score 900
Guanosine triphosphate: listed by MetaLinksDB; metabolite activation; score 900

Receptor: SLC25A18
Protein name: Mitochondrial glutamate carrier 2